Regulon: Glycine regulon
Organism: Pasteurella multocida subsp. multocida str. Pm70
Source: RegPrecise 3
Regulator type: RNA regulatory element
Size: 1 genes in 1 operons
Method: comparative genomics reconstruction; positions are relative to the first gene's start codon
Biological process: Glycine metabolism
Effector: Glycine
Regulator family: RF00504
Regulog: Glycine - Pasteurellales

Regulated operons:
- glyP. Element: TGAAGGTAGCTGGAG... at -322 (score 30.9); GACGAACCCTTGGAG... at -236 (score 63.7). Genes: glyP (PM0091): Sodium/glycine symporter GlyP.
